# OR3A2
Organism: Mus musculus

Ligands in cell-cell communication lists:
1. F2 (Prothrombin): listed by Yuzwa 2016
2. PF4V1: listed by Yuzwa 2016
3. Ppbp: listed by Yuzwa 2016
4. Ttr (Transthyretin): listed by Yuzwa 2016